m6A Methylation Analysis Reveals Networks and Key Genes Underlying the Coarse and Fine Wool Traits in a Full-sib Merino Family
m6A Methylation Analysis Reveals Networks and Key Genes Underlying the Coarse and Fine Wool Traits in a Full-sib Merino Family. Guoying Hua, et al. Biology (Basel). 2022 Nov;11(11):1637. PMC9687456, F8

The PI3K/AKT signaling pathway (from KEGG).

Possible Homo sapiens genes, matched automatically to the figure's text: BCR, CD19, IRS1, PTEN, TSC2, RAF1, BAD, RXRA, MDM2, RBL2, MYB, GAL
Possible Mus musculus genes, matched automatically to the figure's text: st, Bcr, Cd19, Irs1, cla, Pten, Tsc2, Raf1, Bad, tor, Rxra, Mdm2, Bel, Rbl2, Myb, Gal, pr
